Organism: Burkholderia ambifaria (strain MC40-6)

Sub-pathway: L-isoleucine from 2-oxobutanoate
Step 2 of 4: Ketol-acid reductoisomerase (NADP(+)), gene ilvC (BamMC406_2179), UniProt B1YTS0, EC 1.1.1.86
  (2R)-2,3-dihydroxy-3-methylbutanoate + NADP(+) = (2S)-2-acetolactate + NADPH + H(+) [RHEA:22068]
  (2R,3R)-2,3-dihydroxy-3-methylpentanoate + NADP(+) = (S)-2-ethyl-2-hydroxy-3-oxobutanoate + NADPH + H(+) [RHEA:13493]
  Cofactors: Mg(2+)
  Function: Involved in the biosynthesis of branched-chain amino acids (BCAA). Catalyzes an alkyl-migration followed by a ketol-acid reduction of (S)-2-acetolactate (S2AL) to yield (R)-2,3-dihydroxy-isovalerate. In the isomerase reaction, S2AL is rearranged via a Mg-dependent methyl migration to produce 3-hydroxy-3-methyl-2-ketobutyrate (HMKB). In the reductase reaction, this 2-ketoacid undergoes a metal-dependent reduction by NADPH to yield (R)-2,3-dihydroxy-isovalerate.
  Evidence for the pathway: by sequence model

Pathway: L-isoleucine biosynthesis (amino-acid biosynthesis) in Burkholderia ambifaria (strain MC40-6).
